Anitrazafen (USAN/INN)
KEGG drug D02948

Properties:
  Formula: C18H17N3O2
  Exact mass: 307.1321
  Mol weight: 307.35

Efficacy:
  Anti-inflammatory

Cross-references:
  CAS: 63119-27-7
  PubChem: 17397105
  LigandBox: D02948
  NIKKAJI: J19.223F
